HIF-1-dependent reprogramming of the glucose metabolic pathway, and resultant radioresistance
HIF-1-Dependent Reprogramming of Glucose Metabolic Pathway of Cancer Cells and Its Therapeutic Significance. Ayako Nagao, et al. Int J Mol Sci. 2019 Jan;20(2):238. PMC6359724, F2

HIF-1-dependent reprogramming of the glucose metabolic pathway, and resultant radioresistance. GA3P: glyceraldehyde-3-phosphate; PEP: phosphoenol pyruvic acid; GLUT1: glucose transporter 1; LDH-A: lactate dehydrogenase-A; GAPDH: glyceraldehyde-3-phosphate dehydrogenase; MCT4: Monocarboxylate transporter 4; PDH: pyruvate dehydrogenase; PDK1: PDH kinase 1; ISCU 1/2: iron-sulfur cluster assembly protein 1/2; MXI1: MAX Interactor 1; PGC-1α: alpha subunit of peroxisome proliferator-activated receptor gamma coactivator 1; BNIP3: B-cell lymphoma 2 (BCL2)-interacting protein 3; PKM2: pyruvate kinase M2; G6PD: glucose-6-phosphate dehydrogenase; GAP: glyceraldehyde-3-phosphate; 1,3-BPG: 1,3-bisphosphoglycerate; acetyl-CoA: acetyl coenzyme A; Bcl-2: B-cell lymphoma 2; G6P: glucose-6-phosphate; PPP: pentose phosphate pathway. Black and gray arrows show active and inactive glucose metabolic pathways, respectively. Red arrows and blue T bars show positive and negative impacts on the pathways, respectively.

Possible Homo sapiens genes, matched automatically to the figure's text: G6PD, PDK1, MXI1, BNIP3, MYC
